Organism: Mesorhizobium japonicum (strain LMG 29417 / CECT 9101 / MAFF 303099) (Mesorhizobium loti (strain MAFF 303099))

Member: Ureidoglycolate lyase, gene allA (mll5130), UniProt Q98CJ0, EC 4.3.2.3
  (S)-ureidoglycolate = urea + glyoxylate [RHEA:11304]
  Cofactors: Ni(2+)
  Evidence for the pathway: by sequence model

Pathway: (S)-allantoin degradation (nitrogen metabolism) in Mesorhizobium japonicum (strain LMG 29417 / CECT 9101 / MAFF 303099) (Mesorhizobium loti (strain MAFF 303099)).
